Text mining of the figure suggests these Homo sapiens genes: PTEN, UNK, CDH1

Caption: Overview of the molecular mechanisms involved in nasopharyngeal carcinoma (NPC) development. NPC development begins with the upregulation of pathways that promote cellular proliferation: Akt pathway, mitogen-activated protein kinases (JNK, ERK), Wnt pathway, and EGFR signaling. Subsequent increases of transcription factors such as NF-κB and β-catenin lead to cellular proliferation via cell cycle dysregulation (high c-myc, cyclin D1, and cyclin E expression) and inhibition of tumor suppressors (p16, p27, and wild-type p53). In addition, cell adhesion abilities are compromised because of low E-cadherin levels and high expression of MMPs. Also, antiapoptotic mechanisms such as bcl-2, survivin, and telomerase are upregulated., Stimulatory effect; , inhibitory effect; orange color indicates apoptosis regulators; light blue color indicates cell adhesion proteins; yellow color indicates cell cycle regulators; dark blue color indicates proliferative pathways; green color indicates transcription factors; purple color indicates tumor suppressors; EGFR, epidermal growth factor receptor; ERK, extracellular signal related kinase; JNK, c-Jun N-terminal kinase; LMP1, latent membrane protein 1; MMP, matrix metalloproteinase; NPC, nasopharyngeal carcinoma; PTEN, phosphatase and tensin homolog; PI3K, phosphoinositol-3-kinase; RASSF, Ras association domain family; WIF, Wnt inhibitory factor; WT p53, wild-type p53. [Color figure can be viewed in the online issue, which is available at www.interscience.wiley.com.]
Paper: NASOPHARYNGEAL CARCINOMA—REVIEW OF THE MOLECULAR MECHANISMS OF TUMORIGENESIS. Josephine Chou, et al. Head Neck. ;30(7):946-963. PMC3046044, FIGURE 1
Pathway figure: Molecular mechanisms involved in nasopharyngeal carcinoma (NPC) development
